# DNA-PK
Type: complex
Organism: Homo sapiens
Identifier: SIGNOR-C107
Members: XRCC6, XRCC5, PRKDC

Targets:
DNA-PK (complex) up-regulates DNA_repair (phenotype) (indirect). PMID 10854421